Organism: Mus musculus

Ligands in cell-cell communication lists:
Igfbp1 (Insulin-like growth factor-binding protein 1): listed by OmniPath ligrecextra; stimulation; PMID 22578544, 10407151, 10350456, 16924115
Igfbp2 (Insulin-like growth factor-binding protein 2): listed by OmniPath ligrecextra; inhibition; PMID 11063745
Igfbp3 (Insulin-like growth factor-binding protein 3): listed by OmniPath ligrecextra; inhibition; PMID 9446566, 22578544, 10407151, 11600567, 12735930, 1383255, 9497324, 10823924
Igfbp4 (Insulin-like growth factor-binding protein 4): listed by OmniPath ligrecextra; inhibition; PMID 15642270, 9722589, 10407151, 7683646, 16924115
Igfbp5 (Insulin-like growth factor-binding protein 5): listed by OmniPath ligrecextra; inhibition; PMID 15642270, 10407151, 9497324, 1147105, 11447105
Igfbp6 (Insulin-like growth factor-binding protein 6): listed by OmniPath ligrecextra; inhibition; PMID 7683646, 16713569

Receptor: Igf1
Protein name: Insulin-like growth factor 1